MNXR118505: baicalin-beta-D-glucuronidase

Reaction: D-glucuronate (MNXM1105765) + H(+) (MNXM1) + wogonin (MNXM4878) = wogonin 7-O-beta-D-glucuronate (MNXM4879) + H2O (WATER)
Mass and charge balanced.
Compounds:
- D-glucuronate (MNXM1105765; chebi:58720), C6H9O7, charge -1, SMILES O=C([O-])[C@H]1OC(O)[C@H](O)[C@@H](O)[C@@H]1O
- H(+) (MNXM1; mnx:PROTON), H, charge 1, SMILES [H+]
- wogonin (MNXM4878; chebi:78338), C16H11O5, charge -1, SMILES COC1=C([O-])C=C(O)C2=C1OC(C1=CC=CC=C1)=CC2=O
- wogonin 7-O-beta-D-glucuronate (MNXM4879; chebi:61285), C22H19O11, charge -1, SMILES COC1=C(O[C@@H]2O[C@H](C(=O)[O-])[C@@H](O)[C@H](O)[C@H]2O)C=C(O)C2=C1OC(C1=CC=CC=C1)=CC2=O
- H2O (WATER; mnx:WATER), H2O, charge 0, SMILES [H]O[H]
EC numbers: 3.2.1.167 (baicalin-beta-D-glucuronidase)

The same reaction in each source database:
- MetaCyc RXN-14062: wogonin 7-O-beta-D-glucuronate + H2O => wogonin + D-glucopyranuronate
- Rhea 28326: wogonin 7-O-beta-D-glucuronate + H2O = wogonin + D-glucuronate + H(+)
- ModelSEED rxn41823: H2O + oroxindin = Glucuronate + Wogonin
